OSI-930
Type: synthetic organic

Targets:
1. colony stimulating factor 1 receptor [CSF1R] (inhibitor, inhibition; pIC50 7.8; human; PMID 16424037)
2. fms related receptor tyrosine kinase 1 [FLT1] (inhibitor, inhibition; pIC50 8.1; human; PMID 16424037)
3. kinase insert domain receptor [KDR] (inhibitor, inhibition; pIC50 8.1; human; PMID 16424037)
4. KIT proto-oncogene, receptor tyrosine kinase [KIT] (inhibitor, inhibition; pIC50 6.4-7.6; human; PMID 16424037)
5. Raf-1 proto-oncogene, serine/threonine kinase [RAF1] (inhibitor, inhibition; pIC50 7.4; human; PMID 16424037)